Organism: Homo sapiens
Type: enzyme
Location: Cytoplasm
General function: Lipid transport and metabolism
Specific function: Acyl-CoA thioesterases are a group of enzymes that catalyze the hydrolysis of acyl-CoAs to the free fatty acid and coenzyme A (CoASH), providing the potential to regulate intracellular levels of acyl-CoAs, free fatty acids and CoASH (By similarity).
Domains: 4HBT (PF03061)

## Associated metabolites
Palmityl-CoA; Heptadecanoyl CoA; Stearoyl-CoA; Eicosanoyl-CoA; Acetyl-CoA; Propionyl-CoA; Butyryl-CoA; Pentanoyl-CoA; Heptanoyl-CoA; Octanoyl-CoA; Nonanoyl-CoA; Decanoyl-CoA (n-C10:0CoA); Undecanoyl-CoA; Lauroyl-CoA; Tetracosanoyl-CoA; Crotonoyl-CoA; Glutaconyl-CoA; trans-2-Hexenoyl-CoA; (2E)-Octenoyl-CoA; (2E)-Decenoyl-CoA; (2E)-Tetradecenoyl-CoA; 3Z-dodecenoyl-CoA; (2E)-Dodecenoyl-CoA; Isobutyryl-CoA; 2-Methylhexanoyl-CoA; Isovaleryl-CoA; Pristanoyl-CoA; 2-Methylbutyryl-CoA; Acrylyl-CoA; (2E)-Hexadecenoyl-CoA; trans-Octadec-2-enoyl-CoA; Hexanoyl-CoA; Water; Coenzyme A; Palmitic acid

## Gene Ontology
Cellular component: cytoplasm
Molecular function: carboxylesterase activity; palmitoyl-CoA hydrolase activity

## References
PMID 14702039, PMID 16423998

Protein: Cytosolic acyl coenzyme A thioester hydrolase-like (gene ACOT7L, UniProt Q6ZUV0, HMDBP11001); also called Acyl-CoA thioesterase 7-like